# LORRAIN_PIF4PIF5_DN

Organism: Arabidopsis thaliana
Source: PlantGSEA

Down-regulated in pif4pif5-affected genes. FDR<0.05 (Table S1 PubmedID:19619162)

Phytochromes are red/far-red photosensors that regulate numerous developmental programs in plants. Among them, phytochrome A (phyA) is essential to enable seedling de-etiolation under continuous far-red (FR) light, a condition that mimics the environment under a dense canopy. The ecological relevance of this response is demonstrated by the high mortality rate of phyA mutant plants that germinate in deep vegetational shade. phyA signaling involves direct interaction of the photoreceptor with phytochrome-interacting factors PIF1 and PIF3, members of the bHLH transcription factor family. Here we investigated the involvement of PIF4 and PIF5 in phyA signaling, and found that they redundantly control de-etiolation in FR light. The pif4 pif5 double mutant is hypersensitive to low fluence rates of FR light. This phenotype is dependent on FR light perception by phyA, but does not rely on alterations in the phyA level. Our microarray analysis shows that PIF4 and PIF5 are part of an inhibitory mechanism that represses the expression of some light-responsive genes in the dark, and that they are also needed for full expression of several growth-related genes in the light. Unlike PIF1 and PIF3, PIF4 and PIF5 are not degraded in response to FR light, indicating that they are light-regulated by a different mechanism. Our genetic analysis suggests that this is achieved through sequestration of these PIFs by the closely related bHLH transcription factor HFR1 (long hypocotyl in FR light).

Genes (110):
- AAT1 (amino acid transporter 1)
- ADS1 (delta 9 desaturase 1)
- AGP13 (arabinogalactan protein 13)
- ANK1 (ankyrin-like1)
- ARGOS (auxin-regulated gene involved in organ size)
- ARP1 (RNA-binding (RRM/RBD/RNP motifs) family protein)
- AT1G01390 (UDP-Glycosyltransferase superfamily protein)
- AT1G12070 (Immunoglobulin E-set superfamily protein)
- AT1G21400 (thiamine diphosphate-binding fold (THDP-binding) superfamily protein)
- AT1G29195 (phosphatidylinositol 4-phosphate 5-kinase MSS4-like protein)
- AT1G67860 (uncharacterized protein)
- AT1G76240 (DUF241 domain protein (DUF241))
- AT1G77330 (2-oxoglutarate (2OG) and Fe(II)-dependent oxygenase superfamily protein)
- AT1G78720 (SecY protein transport family protein)
- AT2G19660 (Cysteine/Histidine-rich C1 domain family protein)
- AT2G19970 (CAP (Cysteine-rich secretory proteins, Antigen 5, and Pathogenesis-related 1 protein) superfamily protein)
- AT2G24300 (Calmodulin-binding protein)
- AT2G26440 (Plant invertase/pectin methylesterase inhibitor superfamily)
- AT2G28200 (C2H2-type zinc finger family protein)
- AT2G41640 (Glycosyltransferase family 61 protein)
- AT2G47780 (Rubber elongation factor protein (REF))
- AT3G01450 (ARM repeat superfamily protein)
- AT3G05150 (Major facilitator superfamily protein)
- AT3G08030 (DNA-directed RNA polymerase subunit beta (Protein of unknown function, DUF642))
- AT3G18530 (ARM repeat superfamily protein)
- AT3G29970 (B12D protein)
- AT3G54510 (Early-responsive to dehydration stress protein (ERD4))
- AT3G55840 (Hs1pro-1 protein)
- AT3G55940 (Phosphoinositide-specific phospholipase C family protein)
- AT3G59370 (Vacuolar calcium-binding protein-like protein)
- AT4G10150 (RING/U-box superfamily protein)
- AT4G10160 (RING/U-box superfamily protein)
- AT4G11610 (C2 calcium/lipid-binding plant phosphoribosyltransferase family protein)
- AT4G12280 (copper amine oxidase family protein)
- AT4G12290 (Copper amine oxidase family protein)
- AT4G12510 (Bifunctional inhibitor/lipid-transfer protein/seed storage 2S albumin superfamily protein)
- AT4G12520 (Bifunctional inhibitor/lipid-transfer protein/seed storage 2S albumin superfamily protein)
- AT4G13790 (SAUR-like auxin-responsive protein family)
- AT4G16670 (auxin canalization protein (DUF828))
- AT4G25260 (Plant invertase/pectin methylesterase inhibitor superfamily protein)
- AT4G25580 (CAP160 protein)
- AT4G29270 (HAD superfamily, subfamily IIIB acid phosphatase)
- AT4G30410 (sequence-specific DNA binding transcription factor)
- AT4G35720 (DUF241 domain protein, putative (DUF241))
- AT4G38860 (SAUR-like auxin-responsive protein family)
- AT5G02540 (NAD(P)-binding Rossmann-fold superfamily protein)
- AT5G02580 (argininosuccinate lyase)
- AT5G04120 (Phosphoglycerate mutase family protein)
- AT5G07030 (Eukaryotic aspartyl protease family protein)
- AT5G12940 (Leucine-rich repeat (LRR) family protein)
- AT5G14470 (GHMP kinase family protein)
- AT5G16030 (mental retardation GTPase activating protein)
- AT5G23870 (Pectinacetylesterase family protein)
- AT5G24580 (Heavy metal transport/detoxification superfamily protein)
- AT5G26270 (uncharacterized protein)
- AT5G34780 (thiamine diphosphate-binding fold (THDP-binding) superfamily protein)
- AT5G35940 (Mannose-binding lectin superfamily protein)
- AT5G37540 (Eukaryotic aspartyl protease family protein)
- AT5G38710 (Methylenetetrahydrofolate reductase family protein)
- AT5G39580 (Peroxidase superfamily protein)
- AT5G57670 (Protein kinase superfamily protein)
- AT5G64120 (Peroxidase superfamily protein)
- AT5G66590 (CAP (Cysteine-rich secretory proteins, Antigen 5, and Pathogenesis-related 1 protein) superfamily protein)
- AT5G67390 (glycosyltransferase-like protein)
- AtLEA4-1 (Late embryogenesis abundant protein, group 1 protein)
- BETA-TIP (beta-tonoplast intrinsic protein)
- CAX7 (calcium exchanger 7)
- CIPK25 (CBL-interacting protein kinase 25)
- CKX5 (cytokinin oxidase 5)
- COR27 (cold regulated protein 27)
- COR413IM1 (COLD REGULATED 314 INNER MEMBRANE 1)
- CYP89A9 (cytochrome P450, family 87, subfamily A, polypeptide 9)
- EEL (Basic-leucine zipper (bZIP) transcription factor family protein)
- ELIP2 (Chlorophyll A-B binding family protein)
- ENODL8 (early nodulin-like protein 8)
- EXLA2 (expansin-like A2)
- FAR1 (fatty acid reductase 1)
- GA2OX6 (gibberellin 2-oxidase 6)
- GH9B13 (glycosyl hydrolase 9B13)
- HB-2 (homeobox protein 2)
- HB-3
- HFR1 (basic helix-loop-helix (bHLH) DNA-binding superfamily protein)
- HIS1-3 (histone H1-3)
- HSD5 (hydroxysteroid dehydrogenase 5)
- IAA19 (indole-3-acetic acid inducible 19)
- IAA20 (indole-3-acetic acid inducible 20)
- LBD40 (LOB domain-containing protein 40)
- LEA18 (Late embryogenesis abundant protein, group 1 protein)
- LRX2 (leucine-rich repeat/extensin 2)
- LUP1 (lupeol synthase 1)
- MGL (methionine gamma-lyase)
- MSRB9 (methionine sulfoxide reductase B9)
- OLEO3 (oleosin3)
- P1R1 (transcription factor)
- PAR1 (phy rapidly regulated 1)
- PME2 (pectin methylesterase 2)
- PUB43 (ARM repeat superfamily protein)
- RCI2B (Low temperature and salt responsive protein family)
- RGF6 (root meristem growth factor)
- RL5 (RAD-like 5)
- SAUR23 (SAUR-like auxin-responsive protein family)
- SAUR9 (SAUR-like auxin-responsive protein family)
- SNRK2.5 (SNF1-related protein kinase 2.5)
- ST2A (sulfotransferase 2A)
- ST2B (sulfotransferase 2B)
- TPPG (Haloacid dehalogenase-like hydrolase (HAD) superfamily protein)
- UPB1 (transcription factor UPBEAT protein)
- WRKY22 (WRKY family transcription factor)
- XTH15 (xyloglucan endotransglucosylase/hydrolase 15)
- XTH17 (xyloglucan endotransglucosylase/hydrolase 17)

Authors: Liming Lai and Xijin Ge
Collection: Literature
